RHEA:76551: D-glutamate N-acetyltransferase

Enzyme classification: EC 2.3.1.312, D-glutamate N-acetyltransferase
Equation: D-aspartate + acetyl-CoA = N-acetyl-D-aspartate + CoA + H(+)
Left side:
- D-aspartate [D-aspartate(1−)]: CHEBI:29990; formula C4H6NO4, charge -1; SMILES [NH3+][C@H](CC(=O)[O-])C(=O)[O-]
- acetyl-CoA [acetyl-CoA(4−)]: CHEBI:57288; formula C23H34N7O17P3S, charge -4; SMILES CC(=O)SCCNC(=O)CCNC(=O)[C@H](O)C(C)(C)COP(=O)([O-])OP(=O)([O-])OC[C@H]1O[C@@H](n2cnc3c(N)ncnc32)[C@H](O)[C@@H]1OP(=O)([O-])[O-]
Right side:
- N-acetyl-D-aspartate [N-acetyl-D-aspartate(2−)]: CHEBI:195274; formula C6H7NO5, charge -2; SMILES CC(=O)N[C@H](CC(=O)[O-])C(=O)[O-]
- CoA [coenzyme A(4−)]: CHEBI:57287; formula C21H32N7O16P3S, charge -4; SMILES CC(C)(COP(=O)([O-])OP(=O)([O-])OC[C@H]1O[C@@H](n2cnc3c(N)ncnc32)[C@H](O)[C@@H]1OP(=O)([O-])[O-])[C@@H](O)C(=O)NCCC(=O)NCCS
- H(+) [hydron]: CHEBI:15378; formula H, charge 1; SMILES [H+]
Reaction SMILES (left to right): [NH3+][C@H](CC(=O)[O-])C(=O)[O-].CC(=O)SCCNC(=O)CCNC(=O)[C@H](O)C(C)(C)COP(=O)([O-])OP(=O)([O-])OC[C@H]1O[C@@H](N2C=NC3=C2N=CN=C3N)[C@H](O)[C@@H]1OP(=O)([O-])[O-]>>CC(=O)N[C@H](CC(=O)[O-])C(=O)[O-].CC(C)(COP(=O)([O-])OP(=O)([O-])OC[C@H]1O[C@@H](N2C=NC3=C2N=CN=C3N)[C@H](O)[C@@H]1OP(=O)([O-])[O-])[C@@H](O)C(=O)NCCC(=O)NCCS.[H+]
Status: approved, chemically balanced.
Specific form of: a D-alpha-amino acid + acetyl-CoA = an N-acetyl-D-amino acid + CoA + H(+) (RHEA:20704)

Enzymes curated in Swiss-Prot (1 proteins, 1 organisms):
- Pseudoalteromonas sp: dgcN, D-glutamate N-acetyltransferase (P0DXZ1; experimental; PMID:36690779)

Literature: PMID:36690779
